Data on one enzyme class from the literature (BRENDA)
Reaction: salutaridinol + NADP+ = salutaridine + NADPH + H+
Reaction and mechanism in Papaver somniferum: salutaridinol + NADP+ = salutaridine + NADPH + H+ (highly substrate specific transfer of the pro-S hydride, B-type, of NADPH to C-7 of salutaridine) [Gerardy 1993]
Natural substrates and products in Papaver somniferum: salutaridine + NADPH + H+ -> salutaridinol + NADP+ (formation of salutaridinol, a precursor for the synthesis of morphine and related opium alkaloids) [Gerardy 1993]; alkaloid composition of the organism [Ziegler 2006]; salutaridine + NADPH + H+ <=> (7S)-salutaridinol + NADP+ (a step in the unique biosynthesis of morphine via codeine, overview) [Ziegler 2006]; salutaridine + NADPH + H+ <=> salutaridinol + NADP+ [Wijekoon 2012, Higashi 2011]
Substrates and products in Papaver somniferum: salutaridine + NADPH + H+ -> (7S)-salutaridinol + NADP+ (r) [Gerardy 1993]; no reduction of 1,2-nordehydroreticuline, 1,2-dehydroreticulinium ion, codeinone, tropinone, or (-)-menthone, no oxidation of (R)-norreticuline, (R)-reticuline, codeine, tropine, or (+)-neomenthol [Ziegler 2006]; salutaridine + NADPH + H+ <=> (7S)-salutaridinol + NADP+ (NADPH-dependent reduction of the 7-keto group; product: no formation of 7-epi-salutaridinol) [Ziegler 2006]; salutaridine + NADPH + H+ -> (7S)-salutaridinol + NADP+ [Ziegler 2009a]; salutaridine + NADPH + H+ -> (7S)-salutaridinol + NADP+ (high levels of SalR expression in all Papaver somniferum varieties) [Ziegler 2009b]; salutaridine + NADPH + H+ -> (7S)-salutaridinol + NADP+ (interaction between SalR and SalAT in morphine biosynthesis) [Kempe 2009]; salutaridinol + NADP+ -> salutaridine + NADPH + H+ [Fossati 2015b]
Cofactors in Papaver somniferum: NAD+ (5% of the activity with NADP+, oxidation reaction, recombinant enzyme) [Ziegler 2006]; NADH (20% of the activity with NADPH, reduction reaction, recombinant enzyme) [Ziegler 2006]; NADP+ (preferred cofactor, oxidation reaction, recombinant enzyme) [Ziegler 2006]; NADPH (preferred cofactor, reduction reaction, recombinant enzyme) [Ziegler 2006]; NADPH [Ziegler 2009a, Ziegler 2009b, Kempe 2009, Wijekoon 2012]; NADP+ [Wijekoon 2012, Higashi 2011]; NADPH (binding structure, overview) [Higashi 2011]
Inhibitors (-) in Papaver somniferum: strong substrate inhibition of SalR [Ziegler 2009a]; NADP+ (product inhibition) [Ziegler 2009a]; direct influence of a reduction in salAT transcript level by RNAi on the transcription of salR is not evident [Kempe 2009]
Ki in Papaver somniferum: 0.0012 mM for NADP+ [Ziegler 2009a]
KM in Papaver somniferum: 0.018 mM for salutaridinol [Gerardy 1993]; 0.023 mM for salutaridine [Gerardy 1993]; 0.055 mM for NADP+ [Gerardy 1993]; 0.125 mM for NADPH [Gerardy 1993]; kinetics, recombinant enzyme [Ziegler 2006]; 0.023 mM for DNA with apurinic site (pH 9.5, 30°C, recombinant enzyme, oxidation reaction) [Ziegler 2006]; 0.031 mM for salutaridine (pH 6.0, 30°C, recombinant enzyme, reduction reaction) [Ziegler 2006]; 0.08 mM for NADPH (pH 6.0, 30°C, recombinant enzyme, reduction reaction) [Ziegler 2006]; 0.198 mM for NADP+ (pH 9.5, 30°C, recombinant enzyme, oxidation reaction) [Ziegler 2006]; 0.0021 mM for salutaridine (wild-type) [Ziegler 2009a]; 0.0034 mM for NADPH (mutant K186V) [Ziegler 2009a]; 0.0035 mM for NADPH (wild-type) [Ziegler 2009a]; 0.0041 mM for salutaridine (mutant T182A) [Ziegler 2009a]; 0.0045 mM for NADPH (mutant S181A) [Ziegler 2009a]; 0.005 mM for salutaridine (mutant S181A) [Ziegler 2009a]; 0.007 mM for NADPH (mutant V106A) [Ziegler 2009a]; 0.0078 mM for salutaridine (mutant K186V) [Ziegler 2009a]; 0.0089 mM for salutaridine (mutant V106A) [Ziegler 2009a]; 0.0097 mM for NADPH (mutant F104A) [Ziegler 2009a]; 0.0132 mM for salutaridine (mutant L185A) [Ziegler 2009a]; 0.0148 mM for salutaridine (mutant D107A) [Ziegler 2009a]; 0.0155 mM for NADPH (mutant L266A) [Ziegler 2009a]; 0.0156 mM for NADPH (mutant N272A) [Ziegler 2009a]; 0.0198 mM for NADPH (mutant M271A) [Ziegler 2009a]; 0.0211 mM for NADPH (mutant I275A) [Ziegler 2009a]; 0.0213 mM for NADPH (mutant T182A) [Ziegler 2009a]; 0.0225 mM for salutaridine (mutant M271A) [Ziegler 2009a]; 0.0297 mM for NADPH (mutant L185A) [Ziegler 2009a]; 0.0305 mM for NADPH (mutant D107A) [Ziegler 2009a]; 0.0318 mM for salutaridine (mutant F104A) [Ziegler 2009a]; 0.0331 mM for salutaridine (mutant I275A) [Ziegler 2009a]; 0.043 mM for NADPH (mutant F104A/I275A) [Ziegler 2009a]; 0.0494 mM for salutaridine (mutant L266A) [Ziegler 2009a]; 0.0901 mM for salutaridine (mutant N272A) [Ziegler 2009a]; 0.4086 mM for salutaridine (mutant F104A/I275A) [Ziegler 2009a]
kcat in Papaver somniferum: 0.006 s-1 for salutaridine (mutant M271A) [Ziegler 2009a]; 0.016 s-1 for salutaridine (mutant L185A) [Ziegler 2009a]; 0.021 s-1 for salutaridine (mutant N272A) [Ziegler 2009a]; 0.126 s-1 for salutaridine (mutant T182A) [Ziegler 2009a]; 0.501 s-1 for salutaridine (mutant L266A) [Ziegler 2009a]; 0.61 s-1 for salutaridine (mutant D107A) [Ziegler 2009a]; 0.998 s-1 for salutaridine (mutant K186V) [Ziegler 2009a]; 1.306 s-1 for salutaridine (wild-type) [Ziegler 2009a]; 1.933 s-1 for salutaridine (mutant S181A) [Ziegler 2009a]; 2.45 s-1 for salutaridine (mutant F104A/I275A) [Ziegler 2009a]; 2.458 s-1 for salutaridine (mutant V106A) [Ziegler 2009a]; 2.727 s-1 for salutaridine (mutant F104A) [Ziegler 2009a]; 3.188 s-1 for salutaridine (mutant I275A) [Ziegler 2009a]
Function in Papaver somniferum: malfunction (reduced SalR protein levels correlate with lower morphine levels and a substantial increase in the accumulation of salutaridine. Morphine biosynthesis can be perturbed at each of the six final steps) [Wijekoon 2012]; metabolism (the enzyme catalyzes a step in the morphinan alkaloid pathway, benzylisoquinoline alkaloid biosynthesis in opium poppy from (R)-reticuline to morphine overview. Morphine biosynthesis can be perturbed at each of the six final steps) [Wijekoon 2012]; evolution (the enzyme is a member of the short chain dehydrogenase/reductase family of enzymes. The nicotinamide moiety and the substrate-binding pocket are covered by a loop (residues 265-279), on top of which lies a large flap-like domain (residues 105-140). This configuration appears to be a combination of the two common structural themes found in other members of the short chain dehydrogenase/reductase family.) [Higashi 2011]; metabolism (in the biosynthetic pathway for morphine and codeine, salutaridine is reduced to salutaridinol by salutaridine reductase using NADPH as coenzyme) [Higashi 2011]; modeling of substrate binding and conformation of bound salutaridine, interactions between SalR and its substrate and coenzyme, overview [Higashi 2011]
Localisation in Papaver somniferum: cytosol [Gerardy 1993, Kempe 2009]
Source tissue in Papaver somniferum: cell suspension culture [Gerardy 1993]; no activity in leaves [Gerardy 1993]; plant capsule [Gerardy 1993]; root [Gerardy 1993]; seedling [Gerardy 1993]; shoot [Gerardy 1993]; leaf [Kempe 2009]
Variants in Papaver somniferum: D107A (increase in Km, 2fold decrease in kcat) [Ziegler 2009a]; F104A (increase in kcat) [Ziegler 2009a]; F104A/I275A (shows no substrate inhibition accompanied by a weak affinity for productive salutaridine binding, kcat is almost 2fold higher compared with the wild-type) [Ziegler 2009a]; I275A (increase in Km, shows an increase of velocity by a factor of 2.3) [Ziegler 2009a]; K186V (moderate effects on substrate affinity, exhibits a turnover number similar to that of the wild-type) [Ziegler 2009a]; L185A (increase in Km, decrease in kcat) [Ziegler 2009a]; L266A (decrease in kcat) [Ziegler 2009a]; M271A (decrease in kcat) [Ziegler 2009a]; M271A (increase in Km) [Ziegler 2009a]; N272A (increase in Km, decrease in kcat) [Ziegler 2009a]; S181A (moderate effects on substrate affinity, increase in kcat by 50%) [Ziegler 2009a]; T182A (moderate effects on substrate affinity) [Ziegler 2009a]; V106A (moderate effects on substrate affinity, increase in kcat by 90%) [Ziegler 2009a]; specific virus-induced gene silencing as a functional genomics tool to investigate the regulation of morphine biosynthesis via a systematic reduction in enzyme levels responsible for the final six steps in the pathway, overview. Reduced SalR protein levels correlate with lower morphine levels and a substantial increase in the accumulation of salutaridine [Wijekoon 2012]; D107A (the mutant shows altered kinetics compared to the wild-type enzyme) [Higashi 2011]; F104A (the mutant shows altered kinetics compared to the wild-type enzyme) [Higashi 2011]; F104A/I275A (substitution of Phe104 in the substrate-binding pocket, and Ile275 under the flap domain, the mutant shows altered kinetics compared to the wild-type enzyme) [Higashi 2011]; I275A (the mutant shows altered kinetics compared to the wild-type enzyme) [Higashi 2011]; I275V (the mutant shows altered kinetics compared to the wild-type enzyme) [Higashi 2011]; K186V (the mutant shows altered kinetics compared to the wild-type enzyme) [Higashi 2011]; L185A (the mutant shows altered kinetics compared to the wild-type enzyme) [Higashi 2011]; L185S (the mutant shows altered kinetics compared to the wild-type enzyme) [Higashi 2011]; L185V (the mutant shows altered kinetics compared to the wild-type enzyme) [Higashi 2011]; L266A (the mutant shows altered kinetics compared to the wild-type enzyme) [Higashi 2011]; M271A (the mutant shows altered kinetics compared to the wild-type enzyme) [Higashi 2011]; N272A (the mutant shows altered kinetics compared to the wild-type enzyme) [Higashi 2011]
Variants in Papaver somniferum: S181A (the mutant shows altered kinetics compared to the wild-type enzyme) [Higashi 2011]; T182A (the mutant shows altered kinetics compared to the wild-type enzyme) [Higashi 2011]; V106A (the mutant shows altered kinetics compared to the wild-type enzyme) [Higashi 2011]
Subunits in Papaver somniferum: monomer (1 * 52000, SDS-PAGE) [Gerardy 1993]; monomer (1 * 34100, sequence calculation, 1 * 40000, recombinant His6-tagged enzyme, SDS-PAGE) [Ziegler 2006]
Molecular weight in Papaver somniferum: 52000 Da (gel filtration) [Gerardy 1993]; 34100 Da (1 * 34100, sequence calculation, 1 * 40000, recombinant His6-tagged enzyme, SDS-PAGE) [Ziegler 2006]; 40000 Da (1 * 34100, sequence calculation, 1 * 40000, recombinant His6-tagged enzyme, SDS-PAGE) [Ziegler 2006]; 47100-50100 Da (recombinant enzyme, gel filtration) [Ziegler 2006]
pH optimum in Papaver somniferum: 6-6.5 (formation of (7S)-salutaridinol) [Gerardy 1993]; 9-9.5 (formation of salutaridine) [Gerardy 1993]; 5.5-6 (recombinant enzyme, reduction reaction) [Ziegler 2006]; 9.5 (oxidation reaction, recombinant enzyme) [Ziegler 2006]
pH range in Papaver somniferum: 5.8-7.8 (50% of maximal activity at pH 5.8 and at pH 7.8, formation of (7S)-salutaridinol) [Gerardy 1993]; 8.5-10 (50% of maximal activity at pH 5.8 and at pH 7.8, formationof salutaridine) [Gerardy 1993]; 4.7-7.5 (sharp increase in activity at pH 4.7, half-maximal activity at pH 7.5, inactive at pH 9.0, recombinant enzyme, reduction reaction) [Ziegler 2006]; 9-10 (maximal activity at pH 9.5, sharp decline in activity at pH 10.0, oxidation reaction, recombinant enzyme) [Ziegler 2006]
Temperature optimum in Papaver somniferum: 30-35 °C (both directions) [Gerardy 1993]; 30-35 °C (recombinant enzyme, reduction reaction) [Ziegler 2006]
Temperature range in Papaver somniferum: 20-40 °C (recombinant enzyme, 50% of maximal activity at 20°C and 40°C, reduction reaction) [Ziegler 2006]
pI in Papaver somniferum: 4.7 (amino acid sequence calculation) [Ziegler 2006]
pH stability in Papaver somniferum: 7-9 (4°C, half-life: 30 days) [Gerardy 1993]
Storage in Papaver somniferum: 4°C, pH 7.0-9.0, 0.6 M KCl, half-life: 30 days [Gerardy 1993]; SalR is susceptible to inactivation and soluble aggregation in an oxidative environment [Higashi 2010]; storage of purified at 193 K without 2-mercaptoethanol results in complete loss of activity. Inactive enzyme regains activity on incubation overnight at 277 K with 2-mercaptoethanol [Higashi 2010]
Crystal structure in Papaver somniferum: to 1.9 A resolution, space group P6422 or P6222. Presence of NADPH is required for crystallization [Higashi 2010]; purified recombinant detagged wild-type and selenomethionine-substituted SalR, hanging drop vapour diffsion method, mixing of 0.002 ml of 6 mg/ml protein in 20 mM Tris buffer, pH 7.5, containing 150 mM NaCl, 5 mM 2-mercaptoethanol, and 4 mM NADPH, with 0.002 ml of reservoir solution containing 0.1 M MES, pH 6.0-6.6, 1.9 M ammonium sulfate, 5% v/v PEG 400, 0.1 M LiCl, and 3% v/v glycerol, 3 weeks, 4°C, X-ray diffraction structure determination and analysis at 1.9 A resolution [Higashi 2011]
Cloning in Papaver somniferum: gene salR, DNA and amino acid sequence determination and analysis, expression profile, overexpression in Escherichia coli strain SG13009 as His6-tagged enzyme [Ziegler 2006]; overexpression in Escherichia coli SG13009 [Ziegler 2009a]; heterologously overexpressed in its active form from Papaver somniferum [Ziegler 2009b]; cloned into the pMyr vector and expressed as fusion protein with a myristylation sequence, which anchors the target protein to the yeast membrane. Fusion proteins (pSOS/SalAT and pMyr/SalR) coexpressed in the Saccharomyces cerevisiae cdc25H strain. SalR amplified from the recombinant plasmid SalR/pQE-30. The 0.9-kb DNA fragment ligated into an NheI/EcoRI-digested pET28a expression vector. SalR/pET28a expression construct transformed into Escherichia coli BL21(DE3)RIL [Kempe 2009]; expression in Escherichia coli [Higashi 2010]; real-time quantitative PCR expression analysis [Wijekoon 2012]; gene salR, expression of N-terminally His-tagged enzyme in Escherichia coli, a selenomethionine-substituted SalR is produced by inhibition of the methionine biosynthetic pathway with the same expression vector and Escherichia coli strain used for expression of wild-type SalR [Higashi 2011]; salutaridine synthase (PsSAS), salutaridine reductase (PsSAR) and salutaridinol acetyltransferase (PsSAT) are functionally coexpressed in Saccharomyces cerevisiae and optimization of the pH conditions allowed for productive spontaneous rearrangement of salutaridinol-7-O-acetate and synthesis of thebaine from (R)-reticuline. A 7-gene pathway for the production of codeine and morphine from (R)-reticuline is reconstituted. Yeast cell feeding assays using (R)-reticuline, salutaridine or codeine as substrates show that all enzymes are functionally coexpressed in yeast and that activity of salutaridine reductase and codeine-O-demethylase likely limit flux to morphine synthesis. The results of this study describe a significant advance for the synthesis of morphinans in Saccharomyces cerevisiae and pave the way for their complete synthesis in recombinant microbes [Fossati 2015b]
Purification in Papaver somniferum: recombinant His6-tagged enzyme from Escherichia coli strain SG13009 [Ziegler 2006]; to homogeneity [Ziegler 2009a]; His-tagged SalR purified with a cobalt affinity resin [Kempe 2009]; recombinant N-terminally His-tagged wild-type and selenomethionine-substituted SalR from Escherichia coli by cobalt affinity chromatography, cleavage of the N-terminal His-tag by thrombin, and gel filtration [Higashi 2011]
Renaturation in Papaver somniferum: storage of purified at 193 K without 2-mercaptoethanol results in complete loss of activity. Inactive enzyme regains activity on incubation overnight at 277 K with 2-mercaptoethanol [Higashi 2010]
Application in Papaver somniferum: synthesis (the Papaper somniferum enzymes salutaridine synthase (SAS), salutaridine reductase (SAR) and salutaridinol acetyltransferase (SAT) are functionally co-expressed in Saccharomyces cerevisiae and optimization of the pH conditions allows for productive spontaneous rearrangement of salutaridinol-7-O-acetate and synthesis of thebaine from (R)-reticuline. Upon reconstitution of a 7-gene pathway for the production of codeine and morphine from (R)-reticuline, activity of salutaridine reductase and codeine-O-demethylase likely limit flux to morphine synthesis) [Fossati 2015a]
Natural substrates and products in Papaver bracteatum: the enzyme is involved in the biosynthesis of morphine [Geissler 2007]; salutaridine + NADPH + H+ <=> (7S)-salutaridinol + NADP+ [Geissler 2007]
Substrates and products in Papaver bracteatum: interaction of benzylisoquinoline alkaloids with enzymes, modeling, overview [Geissler 2007]; salutaridine + NAD(P)H + H+ <=> (7S)-salutaridinol + NAD(P)+ (NADPH is the highly preferred cofactor, the enzyme shows high substrate specificity, no activity with tropinone, (2)-menthone, codeinone and dehydroreticulinium ion, or nordehydroreticuline. Asp152, Ser180, Tyr236, and Lys240 are involved in the proton transfer system for the reduction of salutaridine, substrate-active site binding structure, overview; product: the enzyme produces only the (7S)-salutaridinol stereoisomer as product, not the stereoisomer 7-epi-salutaridinol) [Geissler 2007]; salutaridine + NADH + H+ <=> salutaridinol + NAD+ [Geissler 2007]; salutaridine + NADPH + H+ -> (7S)-salutaridinol + NADP+ (moderate levels of SalR expression in Papaver bracteatum) [Ziegler 2009b]
Cofactors in Papaver bracteatum: NAD+ [Geissler 2007]; NADH (strong preference for NADPH over NADH) [Geissler 2007]; NADP+ [Geissler 2007]; NADPH (strong preference for NADPH over NADH) [Geissler 2007]; NADPH [Ziegler 2009b]
Inhibitors (-) in Papaver bracteatum: salutaridine [Geissler 2007]
Ki in Papaver bracteatum: 0.14 mM for salutaridine (pH 6.0, recombinant enzyme) [Geissler 2007]
KM in Papaver bracteatum: kinetics of wild-type and mutant enzymes, overview [Geissler 2007]; 0.0015 mM for (7S)-salutaridinol (pH 6.0, 40°C, recombinant enzyme) [Geissler 2007]; 0.0035 mM for NADPH (pH 6.0, 40°C, recombinant enzyme, with salutaridine) [Geissler 2007]; 0.007 mM for NADP+ (pH 6.0, 40°C, recombinant enzyme, with salutaridinol) [Geissler 2007]; 0.0079 mM for salutaridine (pH 6.0, 40°C, recombinant enzyme) [Geissler 2007]; 1.19 mM for NADH (pH 6.0, 40°C, recombinant enzyme, with salutaridine) [Geissler 2007]
kcat in Papaver bracteatum: 2.1 s-1 for NADPH (pH 6.0, 40°C, recombinant enzyme, with salutaridine) [Geissler 2007]; 2.3 s-1 for salutaridine (pH 6.0, 40°C, recombinant enzyme) [Geissler 2007]; 3.7 s-1 for NADH (pH 6.0, 40°C, recombinant enzyme, with salutaridine) [Geissler 2007]; 21.6 s-1 for (7S)-salutaridinol (pH 6.0, 40°C, recombinant enzyme) [Geissler 2007]; 21.9 s-1 for NADP+ (pH 6.0, 40°C, recombinant enzyme, with salutaridinol) [Geissler 2007]
Variants in Papaver bracteatum: F104A (site-directed mutagenesis, the mutant shows reduced activity compared to the wild-type enzyme) [Geissler 2007]; K240E (site-directed mutagenesis, inactive mutant) [Geissler 2007]; L266A (site-directed mutagenesis, the mutant shows reduced activity compared to the wild-type enzyme) [Geissler 2007]; L266S (site-directed mutagenesis, the mutant shows reduced activity compared to the wild-type enzyme) [Geissler 2007]; L266V (site-directed mutagenesis, the mutant shows reduced activity compared to the wild-type enzyme) [Geissler 2007]; M271T (site-directed mutagenesis, inactive mutant) [Geissler 2007]; N152A (site-directed mutagenesis, the mutant shows reduced activity compared to the wild-type enzyme) [Geissler 2007]; N272T (site-directed mutagenesis, inactive mutant) [Geissler 2007]; R44E (site-directed mutagenesis, the mutant enzyme shows altered cofactor specificity and utilizes also NADH in contrast to the wild-type enzyme) [Geissler 2007]; R48E (site-directed mutagenesis, the mutant enzyme shows altered cofactor specificity and utilizes also NADH in contrast to the wild-type enzyme) [Geissler 2007]; S180A (site-directed mutagenesis, the mutant shows highly reduced activity compared to the wild-type enzyme) [Geissler 2007]; V106A (site-directed mutagenesis, the mutant shows about 2fold increased activity compared to the wild-type enzyme) [Geissler 2007]; Y236F (site-directed mutagenesis, inactive mutant) [Geissler 2007]
Subunits in Papaver bracteatum: monomer (1 * 36600, recombinant His-tagged enzyme, SDS-PAGE, 1 * 34050, sequence calculation, the tertiary structure comprises the typical short-chain dehydrogenase/reductase family alpha/beta folding pattern including the four additional helices alphaF'-1 to alphaF'-4 assumed to prevent the dimerization, modeling and analysis, overview) [Geissler 2007]
Molecular weight in Papaver bracteatum: 34050 Da (1 * 36600, recombinant His-tagged enzyme, SDS-PAGE, 1 * 34050, sequence calculation, the tertiary structure comprises the typical short-chain dehydrogenase/reductase family alpha/beta folding pattern including the four additional helices alphaF-1 to alphaF-4 assumed to prevent the dimerization, modeling and analysis, overview) [Geissler 2007]; 36600 Da (1 * 36600, recombinant His-tagged enzyme, SDS-PAGE, 1 * 34050, sequence calculation, the tertiary structure comprises the typical short-chain dehydrogenase/reductase family alpha/beta folding pattern including the four additional helices alphaF-1 to alphaF-4 assumed to prevent the dimerization, modeling and analysis, overview) [Geissler 2007]
pH optimum in Papaver bracteatum: 6 (reduction reaction) [Geissler 2007]; 9.5 (oxidation reaction) [Geissler 2007]
pH range in Papaver bracteatum: 4.5-7.5 (the enzyme shows a steep decrease by 90% of activity within 1.5 pH units on both sides of the optimum at pH 6.0 for the reduction reaction) [Geissler 2007]
Temperature optimum in Papaver bracteatum: 40 °C (broad optimum) [Geissler 2007]
pI in Papaver bracteatum: 4.72 (sequence calculation) [Geissler 2007]
Crystal structure in Papaver bracteatum: construction of a homology model of the Papaver bracteatum SalR based on the X-ray structure of human carbonyl reductase 1, overview [Geissler 2007]
Cloning in Papaver bracteatum: salR, DNA and amino acid sequence determination and analysis, overexpression of the His-tagged enzyme in Escherichia coli [Geissler 2007]
Purification in Papaver bracteatum: recombinant His-tagged enzyme from Escherichia coli by cobalt affinity chromatography [Geissler 2007]
Natural substrates and products in Papaver somniferum salR: alkaloid composition of the organism [Ziegler 2006]; salutaridine + NADPH + H+ <=> (7S)-salutaridinol + NADP+ (a step in the unique biosynthesis of morphine via codeine, overview) [Ziegler 2006]
Substrates and products in Papaver somniferum salR: no reduction of 1,2-nordehydroreticuline, 1,2-dehydroreticulinium ion, codeinone, tropinone, or (-)-menthone, no oxidation of (R)-norreticuline, (R)-reticuline, codeine, tropine, or (+)-neomenthol [Ziegler 2006]; salutaridine + NADPH + H+ <=> (7S)-salutaridinol + NADP+ (NADPH-dependent reduction of the 7-keto group; product: no formation of 7-epi-salutaridinol) [Ziegler 2006]
Substrates and products in Papaver arenarium: salutaridine + NADPH + H+ -> (7S)-salutaridinol + NADP+ (moderate levels of SalR expression in Papaver arenarium) [Ziegler 2009b]
Cofactors in Papaver arenarium: NADPH [Ziegler 2009b]
Substrates and products in Papaver pilosum: occurrence of active SalR homologue in Papaver pilosum, although it does not produce salutaridine or any other promorphinan alkaloid [Ziegler 2009b]
Cofactors in Papaver pilosum: NADPH [Ziegler 2009b]
Substrates and products in Papaver pyrenaicum: occurrence of active SalR homologue in Papaver pyrenaicum, although it does not produce salutaridine or any other promorphinan alkaloid [Ziegler 2009b]
Cofactors in Papaver pyrenaicum: NADPH [Ziegler 2009b]

Enzyme: EC 1.1.1.248: salutaridine reductase (NADPH).
Class: Oxidoreductases > Acting on the CH-OH group of donors > With NAD+ or NADP+ as acceptor
Synonyms: More, PsSAR, reductase, salutaridine 7-, SalR, salutaridine 7-reductase, salutaridine reductase
BRENDA pathways: morphine biosynthesis
KEGG pathways: Biosynthesis of secondary metabolites; Isoquinoline alkaloid biosynthesis
MetaCyc pathways: morphine biosynthesis
Protein in Papaver somniferum: studied in [Gerardy 1993, Ziegler 2009b, Kempe 2009]; SALR (Q071N0) (gene salR; salR) [Ziegler 2006]; SALR (Q071N0) [Ziegler 2009a, Higashi 2010, Fossati 2015b]; gene salR [Wijekoon 2012]; SALR (Q071N0) (gene salR) [Higashi 2011]; GLE2 (P40066) [Fossati 2015a]
Names used in Papaver somniferum: the enzyme belongs to the family of short-chain dehydrogenases/reductase [Ziegler 2006]; SalR [Ziegler 2006, Ziegler 2009a, Ziegler 2009b, Kempe 2009, Higashi 2010, Wijekoon 2012, Higashi 2011]; salutaridine reductase [Wijekoon 2012, Higashi 2011]; PsSAR [Fossati 2015b]
Protein in Papaver bracteatum: studied in [Gerardy 1993]; SALR (A4UHT7) [Geissler 2007, Ziegler 2009b]
Names used in Papaver bracteatum: the enzyme belongs to the NADPH-dependent short-chain dehydrogenase/reductase family [Geissler 2007]; SalR [Geissler 2007, Ziegler 2009b]
Protein in Papaver somniferum salR: SALR (Q071N0) (gene salR; salR) [Ziegler 2006]
Protein in Papaver arenarium: studied in [Ziegler 2009b]
Names used in Papaver arenarium: SalR [Ziegler 2009b]
Protein in Papaver pilosum: studied in [Ziegler 2009b]
Names used in Papaver pilosum: SalR [Ziegler 2009b]
Protein in Papaver pyrenaicum: studied in [Ziegler 2009b]
Names used in Papaver pyrenaicum: SalR [Ziegler 2009b]
Protein in no activity in Papaver alpinum / no activity in Papaver atlanticum / no activity in Papaver dubium / no activity in Papaver feddei / no activity in Papaver lateritium / no activity in Papaver oreophilum / no activity in Papaver orientale / no activity in Papaver persicum / no activity in Papaver pilosum / no activity in Papaver rhoeas / no activity in Papaver rupifragum / no activity in Papaver strigosum / no activity in Papaver tauricula / no activity in Papaver triniifolium: studied in [Gerardy 1993]

References:
[Gerardy 1993] Gerardy, R.; Zenk, M.H. Purification and characterization of salutaridine:NADPH 7-oxidoreductase from Papaver somniferum (1993), Phytochemistry, 34, 125-132.
[Ziegler 2006] Ziegler, J.; Voigtlaender, S.; Schmidt, J.; Kramell, R.; Miersch, O.; Ammer, C.; Gesell, A.; Kutchan, T.M. Comparative transcript and alkaloid profiling in Papaver species identifies a short chain dehydrogenase/reductase involved in morphine biosynthesis (2006), Plant J., 48, 177-192.
[Geissler 2007] Geissler, R.; Brandt, W.; Ziegler, J. Molecular modeling and site-directed mutagenesis reveal the benzylisoquinoline binding site of the short-chain dehydrogenase/reductase salutaridine reductase (2007), Plant Physiol., 143, 1493-1503.
[Ziegler 2009a] Ziegler, J.; Brandt, W.; Geissler, R.; Facchini, P.J. Removal of substrate inhibition and increase in maximal velocity in the short chain dehydrogenase/reductase salutaridine reductase involved in morphine biosynthesis (2009), J. Biol. Chem., 284, 26758-26767.
[Ziegler 2009b] Ziegler, J.; Facchini, P.J.; Geissler, R.; Schmidt, J.; Ammer, C.; Kramell, R.; Voigtlaender, S.; Gesell, A.; Pienkny, S.; Brandt, W. Evolution of morphine biosynthesis in opium poppy (2009), Phytochemistry, 70, 1696-1707.
[Kempe 2009] Kempe, K.; Higashi, Y.; Frick, S.; Sabarna, K.; Kutchan, T.M. RNAi suppression of the morphine biosynthetic gene salAT and evidence of association of pathway enzymes (2009), Phytochemistry, 70, 579-589.
[Higashi 2010] Higashi, Y.; Smith, T.J.; Jez, J.M.; Kutchan, T.M. Crystallization and preliminary X-ray diffraction analysis of salutaridine reductase from the opium poppy Papaver somniferum (2010), Acta Crystallogr. Sect. F, 66, 163-166.
[Wijekoon 2012] Wijekoon, C.P.; Facchini, P.J. Systematic knockdown of morphine pathway enzymes in opium poppy using virus-induced gene silencing (2012), Plant J., 69, 1052-1063.
[Higashi 2011] Higashi, Y.; Kutchan, T.M.; Smith, T.J. Atomic structure of salutaridine reductase from the opium poppy (Papaver somniferum) (2011), J. Biol. Chem., 286, 6532-6541.
[Fossati 2015a] Fossati, E.; Narcross, L.; Ekins, A.; Falgueyret, J.P.; Martin, V.J. Synthesis of morphinan alkaloids in Saccharomyces cerevisiae (2015), PLoS ONE, 10, e0124459.
[Fossati 2015b] Fossati, E.; Narcross, L.; Ekins, A.; Falgueyret, J.P.; Martin, V.J. Synthesis of morphinan alkaloids in Saccharomyces cerevisiae (2015), PLoS ONE, 10, e0124459 .